Mechanism and Disease Association With a Ubiquitin Conjugating E2 Enzyme: UBE2L3
Mechanism and Disease Association With a Ubiquitin Conjugating E2 Enzyme: UBE2L3. Xiaoxia Zhang, et al. Front Immunol. 2022;13:793610. PMC8899012, F4

UBE2L3 acts on the GSK3β/p65 signaling pathway. UBE2L3 participates in the ubiquitination of GSK3β and promotes the degradation of GSK3β, leading to a decrease on the expression of p65, thereby inhibiting apoptosis.

Possible Mus musculus genes, matched automatically to the figure's text: Ube2l3, Gsk3b, gs, Gs
